L-arginine biosynthesis in Acidovorax ebreus (strain TPSY) (Diaphorobacter sp. (strain TPSY))

Class: Amino-acid biosynthesis

Sub-pathway: L-arginine from L-ornithine and carbamoyl phosphate
Step 2 of 3: Argininosuccinate synthase, gene argG (Dtpsy_2233), UniProt B9MBJ2, EC 6.3.4.5
  L-citrulline + L-aspartate + ATP = 2-(N(omega)-L-arginino)succinate + AMP + diphosphate + H(+) [RHEA:10932]
  Location: Cytoplasm
  Evidence for the pathway: by sequence model
Step 3 of 3: Argininosuccinate lyase, gene argH (Dtpsy_2664), UniProt B9MDU0, EC 4.3.2.1
  2-(N(omega)-L-arginino)succinate = fumarate + L-arginine [RHEA:24020]
  Location: Cytoplasm
  Evidence for the pathway: by sequence model
